N-Acetyl-beta-D-hexosaminide
KEGG compound C03879

## Properties
  Formula: C8H14NO6R

## Comment
  Generic compound in reaction hierarchy
  N-Acetyl-beta-D-glucosaminide
  N-Acetyl-beta-D-galactosaminide

## Cross-references
  PubChem: 6612
  ChEBI: 28000
